MNXR122538: RXN-8901.c

Reaction: thioacrolein + allylsulfenate = allicin
Mass and charge balanced.
Compounds:
- thioacrolein (MNXM13030; chebi:59787), C3H4S, charge 0, SMILES C=CC=S
- allylsulfenate (MNXM8279; chebi:138314), C3H6OS, charge 0, SMILES C=CCSO
- allicin (MNXM8276; chebi:28411), C6H10OS2, charge 0, SMILES C=CCSS(=O)CC=C

The same reaction in each source database:
- MetaCyc RXN-8901: allicin => thioacrolein + allylsulfenate
- ModelSEED rxn25221 (RXN-8901.c): Allicin = allylsulfenate + prop-2-enethial
